Organism: Homo sapiens

Regulation collected from pathway and interaction resources:
- MAX (Protein max) activates (majority of sources) or inhibits [this gene product] [HINT, HPRD, Lit-BM-17, SIGNOR, SPIKE, Wang; PMID 10229200, 10593926, 33961781, 9528857, 8521822, 25609649, 27705803, 7954804, 16189514]
- SMC3 (Structural maintenance of chromosomes protein 3) inhibits [this gene product] [Lit-BM-17, SIGNOR; PMID 9528857]
- Signalling regulators without a cited paper, each inhibits [this gene product]: MYC, ZBTB17 [Wang]
- FOXP3 (Forkhead box protein P3) regulates transcription of [this gene product] [HTRIdb; PMID 20554955]
- hsa-miR-1-3p targets the mRNA of [this gene product] [miRecords; PMID 15685193]
- Binding partners, no direction known: MLX [HINT, HPRD, Lit-BM-17; PMID 10593926, 11073985, 11230181]; TCP10L [HINT, HPRD, IntAct, Lit-BM-17, SPIKE; PMID 15469726, 21988832, 16189514]

Intercellular roles and location: intracellular

Target: MXD4
Identifier: Q14582
Protein name: Max dimerization protein 4